(5Z,8Z,11Z,14Z,17Z)-eicosapentaenoate + reduced [NADPH--hemoprotein reductase] + O2 = 19-hydroxy-(5Z,8Z,11Z,14Z,17Z)-eicosapentaenoate + oxidized [NADPH--hemoprotein reductase] + H2O + H(+)
Rhea reaction RHEA:39787

Left side:
- (5Z,8Z,11Z,14Z,17Z)-eicosapentaenoate [all-cis-5,8,11,14,17-icosapentaenoate]: CHEBI:58562; formula C20H29O2, charge -1; SMILES CC/C=C\C/C=C\C/C=C\C/C=C\C/C=C\CCCC(=O)[O-]
- reduced [NADPH--hemoprotein reductase]: GENERIC:11964; reactive part FMNH2 (CHEBI:57618)
- O2 [dioxygen]: CHEBI:15379; formula O2, charge 0; SMILES O=O
Right side:
- 19-hydroxy-(5Z,8Z,11Z,14Z,17Z)-eicosapentaenoate [19-HEPE(1−)]: CHEBI:76636; formula C20H29O3, charge -1; SMILES CC(O)/C=C\C/C=C\C/C=C\C/C=C\C/C=C\CCCC(=O)[O-]
- oxidized [NADPH--hemoprotein reductase]: GENERIC:11965; reactive part FMN (CHEBI:58210)
- H2O [water]: CHEBI:15377; formula H2O, charge 0; SMILES O
- H(+) [hydron]: CHEBI:15378; formula H, charge 1; SMILES [H+]
Reaction SMILES (left to right): CC/C=C\C/C=C\C/C=C\C/C=C\C/C=C\CCCC(=O)[O-].CC1=C(C)C=C2C(=C1)NC1=C(NC(=O)NC1=O)N2C[C@H](O)[C@H](O)[C@H](O)COP(=O)([O-])[O-].O=O>>CC(O)/C=C\C/C=C\C/C=C\C/C=C\C/C=C\CCCC(=O)[O-].CC1=C(C)C=C2C(=C1)/N=C1/C(=O)[N-]C(=O)N=C1N2C[C@H](O)[C@H](O)[C@H](O)COP(=O)([O-])[O-].[H]O[H].[H+]
Status: approved, chemically balanced.

Enzymes curated in Swiss-Prot (26 proteins, 14 organisms):
- Homo sapiens (Human): CYP1A1, Cytochrome P450 1A1 (P04798; physiological direction left-to-right; experimental; PMID:15041462); CYP2E1, Cytochrome P450 2E1 (P05181; physiological direction left-to-right; experimental; PMID:18577768); CYP2C19, Cytochrome P450 2C19 (P33261; physiological direction left-to-right; experimental; PMID:18577768); CYP4F3, Cytochrome P450 4F3 (Q08477; physiological direction left-to-right; experimental; PMID:18577768)
- Mus musculus (Mouse): Cyp4a12b, Cytochrome P450 4A12B (A2A974; physiological direction left-to-right; experimental; PMID:17112342); Cyp1a1, Cytochrome P450 1A1 (P00184; physiological direction left-to-right; by similarity); Cyp2e1, Cytochrome P450 2E1 (Q05421; physiological direction left-to-right; by similarity); Cyp4a12a, Cytochrome P450 4A12A (Q91WL5; physiological direction left-to-right; experimental; PMID:17112342)
- Balaenoptera acutorostrata (Common minke whale) (Balaena rostrata): CYP1A1, Cytochrome P450 1A1 (Q3LFU0; physiological direction left-to-right; by similarity)
- Bos taurus (Bovine): CYP2E1, Cytochrome P450 2E1 (O18963; physiological direction left-to-right; by similarity)
- Canis lupus familiaris (Dog) (Canis familiaris): CYP1A1, Cytochrome P450 1A1 (P56590; physiological direction left-to-right; by similarity); CYP2E1, Cytochrome P450 2E1 (Q9MZY0; physiological direction left-to-right; by similarity)
- Cavia porcellus (Guinea pig): CYP1A1, Cytochrome P450 1A1 (Q06367; physiological direction left-to-right; by similarity)
- Felis catus (Cat) (Felis silvestris catus): CYP1A1, Cytochrome P450 1A1 (Q5KQT7; physiological direction left-to-right; by similarity)
- Macaca fascicularis (Crab-eating macaque) (Cynomolgus monkey): CYP2E1, Cytochrome P450 2E1 (P33266; physiological direction left-to-right; by similarity); CYP1A1, Cytochrome P450 1A1 (P33616; physiological direction left-to-right; by similarity)
- Macaca mulatta (Rhesus macaque): CYP2E1, Cytochrome P450 2E1 (Q6GUQ4; physiological direction left-to-right; by similarity); CYP1A1, Cytochrome P450 1A1 (Q6GUR1; physiological direction left-to-right; by similarity)
- Mesocricetus auratus (Golden hamster): CYP2E1, Cytochrome P450 2E1 (P51581; physiological direction left-to-right; by similarity); CYP1A1, Cytochrome P450 1A1 (Q00557; physiological direction left-to-right; by similarity)
- Oryctolagus cuniculus (Rabbit): CYP1A1, Cytochrome P450 1A1 (P05176; physiological direction left-to-right; by similarity); CYP2E1, Cytochrome P450 2E1 (P08682; physiological direction left-to-right; by similarity)
- Ovis aries (Sheep): CYP1A1, Cytochrome P450 1A1 (P56591; physiological direction left-to-right; by similarity)
- Rattus norvegicus (Rat): Cyp1a1, Cytochrome P450 1A1 (P00185; physiological direction left-to-right; by similarity); Cyp2e1, Cytochrome P450 2E1 (P05182; physiological direction left-to-right; by similarity)
- Sus scrofa (Pig): CYP2E1, Cytochrome P450 2E1 (P79383; physiological direction left-to-right; by similarity)

Literature: PMID:17112342, PMID:18577768, PMID:15041462, PMID:22772592
